Curated chemical-gene interactions, Comparative Toxicogenomics Database
Organism: Homo sapiens

The compound binds to protein:
- IMPDH2 (PMID 37871880)

Interactions in context:
- APP protein mutant form results in increased abundance of the compound (PMID 39172838)
- PF-06840003 inhibits the reaction [APP protein mutant form results in increased abundance of the compound] (PMID 39172838)
- berberrubine inhibits the reaction [the compound binds to IMPDH2 protein] (PMID 37871880)
- MAPT protein mutant form affects the abundance of the compound (PMID 39172838)
- PF-06840003 affects the reaction [MAPT protein mutant form affects the abundance of the compound] (PMID 39172838)

Effects on cell and tissue processes:
- [Zoledronic Acid affects regulation of cellular metabolic process] which results in decreased abundance of the compound, in Kidney Tubules, Proximal, Epithelial Cells, Cell Line (PMID 28871336)

Compound: Inosine Monophosphate (MeSH D007291)
